Signaling by Prokineticin
Organism: Homo sapiens
Source: CellPhoneDB v5

Ligand -> receptor pairs (+ joins subunits):
- PROK1 -> PROKR2 (ligand-receptor)
- PROK1 -> PROKR1 (ligand-receptor)
- PROK2 -> PROKR2 (ligand-receptor)
- PROK2 -> PROKR1 (ligand-receptor)

Ligand-side genes: PROK1 (Prokineticin-1); PROK2 (Prokineticin-2)
Receptor genes: PROKR1 (Prokineticin receptor 1); PROKR2 (Prokineticin receptor 2)